Spinal muscular atrophy: Broad disease spectrum and sex-specific phenotypes
Spinal muscular atrophy: Broad disease spectrum and sex-specific phenotypes. Natalia N. Singh, et al. Biochim Biophys Acta Mol Basis Dis. ;1867(4):166063-166063. PMC7867633, F4

Role of signaling pathways in SMA. Multiple signaling cascades are impacted by insulin-like growth factor 1 (IGF-1) and its receptor, both are aberrantly expressed in SMA. Prolactin (PRL) and human growth hormone (GH) enhance SMN2 transcription by activating JAK/STAT pathway. Ca2+/calmodulin-dependent protein kinase (CaMK) can also enhance SMN2 transcription through recruitment of cyclic AMP response element binding protein (CREB) to the SMN2 promoter. Details of pathways depicted here are described in the body of the main text and the accompanying references (see ).

Possible Homo sapiens genes, matched automatically to the figure's text: EIF4E, IGF1, PTEN, ATG13, ULK1, JAK2, PRL, PRLR, SAMD9L, POLL, POLI, SMN1
